N-(2-hydroxytetracosanoyl)-sphinganine (cpd39919) in ModelSEED biochemistry

formula C42H85NO4, charge 0; SMILES CCCCCCCCCCCCCCCCCCCCCCC(O)C(=O)N[C@@H](CO)[C@H](O)CCCCCCCCCCCCCCC; InChIKey DGORBCXEWSENPF-MOKHYRRWSA-N

Synonyms: DHS-C26; N-[(2S,3R)-1,3-dihydroxyoctadecan-2-yl]-2-hydroxytetracosanamide

ChEBI 52371

Formed in:
- NADPH + O2 + H+ + Cer(d18:0/24:0) => H2O + NADP + N-(2-hydroxytetracosanoyl)-sphinganine (rxn50218)
- Sphinganine + 2-hydroxytetracosanoyl-CoA <=> CoA + H+ + N-(2-hydroxytetracosanoyl)-sphinganine (rxn50528)